Pathway: riboflavin biosynthesis
Organism: Streptococcus agalactiae serotype III (strain NEM316)

Class: Cofactor biosynthesis

Sub-pathway: riboflavin from 2-hydroxy-3-oxobutyl phosphate and 5-amino-6-(D-ribitylamino)uracil
Step 1 of 2: 6,7-dimethyl-8-ribityllumazine synthase, gene ribH (gbs0770), UniProt Q8E657, EC 2.5.1.78
  (2S)-2-hydroxy-3-oxobutyl phosphate + 5-amino-6-(D-ribitylamino)uracil = 6,7-dimethyl-8-(1-D-ribityl)lumazine + phosphate + 2 H2O + H(+) [RHEA:26152]
  Evidence for the pathway: by sequence model
